# SAC3D1
Organism: Homo sapiens
Identifier: A6NKF1
Protein name: SAC3 domain-containing protein 1

Regulation collected from pathway and interaction resources:
1. FOXP3 (Forkhead box protein P3) regulates transcription of SAC3D1 [HTRIdb; PMID 20554955]

Intercellular roles and location: intracellular